Pathway figure: Signaling pathway of cell surface TLRs
Paper: Microbial Sensing by Toll-Like Receptors and Intracellular Nucleic Acid Sensors. Surya Pandey, et al. Cold Spring Harb Perspect Biol. 2015 Jan;7(1):a016246. PMC4292165, F1
Text mining of the figure suggests these Homo sapiens genes: CD36, CD14, TLR1, TLR2, TLR6, TLR4, MYD88, TIRAP, IRAK4, IRAK2, TANK, MIR152, TMED7, TAB2, TRAF3, TAB3, TBK1, NLRX1, MIR146A, IL1A, IL1B

Caption: Signaling pathway of cell surface TLRs. TLR4 recognizes LPS in complex with MD2 to start a signaling cascade by recruiting adaptors MyD88 and TIRAP and forming a complex of IRAK4, 1, and 2, and TRAF6. TRAF6 catalyzes formation of K-63 linked polyubiquitin chains on TRAF6 itself and generates an unconjugated polyubiquitin chain. TRAF6 activates TAK1 complex, which further activates IKK complex and MAP kinases. IKK complex phosphorylates IκB, which undergoes proteosomal degradation to release NF-κB for further translocation to nucleus and subsequent induction of proinflammatory cytokines. MAP kinases phosphorylate Jun kinases (JNK), p38 kinase, extracellular signal regulated kinase 1(ERK1), and ERK2. TLR4 also signals through TRIF-dependent pathways with the help of adaptor TRAM after translocation to endosome and activates IRF3 for type I IFN production. TLR1/2 and TLR6/2 heterodimers recognize triacylated and diacylated lipoproteins, respectively, whereas TLR5 recognizes flagellin and all of them initiate a MyD88-dependent signaling pathway that culminates in the induction of proinflammatory cytokines. TLR signaling is modulated by CD14, CD36, Nrdp1, CHIP, MHCII, Regnase-1, A20, SHP-1, TMED7, CD11b, NLRP4, NLRX1, and miRNAs (miR-146a, miR-29, miR-148/152).
